Increase, Lipid droplet leads to Increase, perilipin-2
Key event relationship 3551, AOP-Wiki
Upstream event: Increase, Lipid droplet
Downstream event: Increase, perilipin-2

Part of:
- Mineralocorticoid Receptor Activation Leading to Increased Body Mass Index (AOP 580)